Hdac5 (histone deacetylase 5)
Rattus norvegicus, PhosphoSitePlus regulatory sites

Protein type: DEACETYLASE; Deacetylase; EC 3.5.1.98; Hydrolase
UniProt: F1LM64

Modified sites with a known effect (2):
- S83 phosphorylation: FPLRKTAsEPNLKVR | function: protein stabilization; intracellular localization | process: transcription, induced | PMID 26647181; 35704695
- S322 phosphorylation: RPLSRTQsSPLPQSP | function: intracellular localization | process: transcription, induced | note: nuclear export, MEF2 transcriptional activity induced, induction of anti-depressant behavior | PMID 26647181
